Relations of Homo sapiens SLCO5A1 in Comparative Toxicogenomics Database, through Pathway Commons
This database curates links between chemicals and genes. Its gene-to-gene pairs are inferred by rule, often only because both genes are linked to the same chemical, so the cited papers may not show a direct effect.

SLCO5A1 catalyses a step that precedes the step catalysed by SULT1A1 [PMID 17293380, 24947867]; SULT1E1 [PMID 17293380, 24947867]; TYR [PMID 18001220, 24947867]; UGT1A1 [PMID 11442279, 14557274, 24947867]; UGT1A10 [PMID 14557274, 24947867]; UGT1A3 [PMID 15609409, 16738032, 24947867]; UGT1A7 [PMID 14557274, 15502008, 24947867]; UGT1A8 [PMID 14557274, 15502008, 24947867]; UGT1A9 [PMID 14557274, 24947867]; UGT2B15 [PMID 7835232, 24947867].
SLCO5A1 changes the state of ACTB [PMID 21798748, 24947867]; AHR [PMID 10359656, 14644660, 14646185, 15169886, 17869316, 19034627 and 6 more]; ALB [PMID 15884859, 23348005, 24947867]; APOA1 [PMID 24947867, 24963805]; APOB [PMID 12612140, 24947867]; APP [PMID 22115781, 24947867]; AR [PMID 15661808, 20148354, 24947867]; ARHGDIB [PMID 12874837, 24947867]; ATG12 [PMID 24947867, 25293876]; ATG5 [PMID 24947867, 25293876]; ATP5F1A [PMID 21798748, 24947867]; ATP5F1B [PMID 21798748, 24947867]; BAD [PMID 18455702, 24947867]; BAX [PMID 18455702, 21165570, 24947867]; BCL2L1 [PMID 18455702, 24947867]; BID [PMID 16158945, 16794257, 17876056, 18359480, 18377872, 19481559 and 6 more]; BIRC5 [PMID 18377872, 24947867]; CASP10 [PMID 21933852, 24947867]; CASP3 [PMID 12672908, 12874837, 14505808, 14688022, 15583868, 15741050 and 53 more]; CASP7 [PMID 14688022, 18787224, 24947867, 27050144]; CASP8 [PMID 17548900, 18359480, 18455702, 20096292, 21165570, 23727915 and 5 more]; CASP9 [PMID 15876423, 18331776, 18455702, 18787224, 19397994, 20096292 and 11 more]; CBR1 [PMID 24947867, 25526675, 25541467]; CCL2 [PMID 17191019, 20816778, 21371465, 21967610, 24947867, 31672514]; CCNB1 [PMID 19009557, 24947867].
SLCO5A1 changes the state of CCND1 [PMID 22394507, 24947867]; CCNE1 [PMID 12934110, 24947867]; CDK2 [PMID 11322924, 24947867]; CDKN1A [PMID 11322924, 12934110, 24947867]; CDKN1B [PMID 11322924, 24947867]; CEBPB [PMID 21857970, 24947867, 25875015]; COL1A1 [PMID 19814765, 24947867]; CSF2 [PMID 15180920, 18346843, 24947867]; CSNK2A1 [PMID 21798748, 24947867]; CSNK2A3 [PMID 21798748, 24947867]; CSNK2B [PMID 21798748, 24947867]; CTNNB1 [PMID 15670774, 24947867]; CXCL10 [PMID 21756928, 21967610, 24947867, 26066604]; CXCL8 [PMID 15180920, 17588137, 17884996, 18958421, 19135038, 20943792 and 8 more]; CYCS [PMID 18359480, 24947867]; CYP1A1 [PMID 10359656, 14644660, 14646185, 17869316, 19034627, 19286049 and 3 more]; CYP1A2 [PMID 10620351, 24947867]; CYP1B1 [PMID 21053930, 24947867]; EDN1 [PMID 20021702, 24947867]; EIF3F [PMID 21798748, 24947867]; EIF4E [PMID 15611226, 24947867]; EIF4EBP1 [PMID 15611226, 24947867]; EP300 [PMID 20153296, 21857970, 24947867]; ERBB2 [PMID 18655187, 24947867]; ESR1 [PMID 9751507, 11162928, 11502892, 14706564, 15182386, 15937998 and 3 more].
SLCO5A1 changes the state of ESR2 [PMID 9751507, 11502892, 12224631, 14706564, 15182386, 15937998 and 2 more]; FOS [PMID 21857970, 24947867]; GPR35 [PMID 20919992, 21950657, 24947867]; GSDMD [PMID 24947867, 34791735]; HEXB [PMID 24947867, 31672514]; HIF1A [PMID 17973296, 20153296, 24947867]; HSD11B1 [PMID 24947867, 25526675]; HSP90AA1 [PMID 18655187, 21798748, 24947867]; HSPA2 [PMID 21798748, 24947867]; IDO1 [PMID 24947867, 35906875]; IGFBP3 [PMID 16898267, 24947867]; IL13 [PMID 24947867, 31672514]; IL18 [PMID 24947867, 34791735]; IL1B [PMID 17588137, 18946510, 18958421, 19265175, 21447443, 22869926 and 5 more]; IL6 [PMID 15630180, 16426496, 16532021, 17191106, 17433488, 17588137 and 10 more]; IQGAP1 [PMID 24397597, 24947867]; JUN [PMID 10620351, 20148354, 24947867]; JUND [PMID 10620351, 24947867]; KMT2A [PMID 17468513, 24947867]; LYZ [PMID 23355332, 24947867]; MAP1LC3B [PMID 24947867, 28251795]; MAPK1 [PMID 24397597, 24947867]; MAPK3 [PMID 24397597, 24947867]; MET [PMID 24947867, 25971889]; MMP2 [PMID 21867678, 22394507, 22871832, 24001813, 24947867].
SLCO5A1 changes the state of MMP9 [PMID 15135307, 22595400, 24947867]; NFKB1 [PMID 18852136, 21857970, 24947867]; NFYA [PMID 19009557, 24947867]; NOTCH1 [PMID 21498710, 24947867, 25108166]; NQO2 [PMID 15350128, 24947867]; NR1I2 [PMID 24947867, 26238175]; PARP1 [PMID 12168845, 12874837, 14625852, 14688022, 15741050, 17548900 and 29 more]; PDGFB [PMID 9581680, 24947867]; PLAT [PMID 18419748, 24947867]; PON1 [PMID 15169886, 20728021, 24947867]; POTEE [PMID 24947867, 33765217]; PPP3CA [PMID 19880376, 24947867]; PPP3R1 [PMID 19880376, 24947867]; PTGS2 [PMID 21857970, 24947867, 27279714]; PTK2 [PMID 12826665, 14750173, 15538571, 15583868, 16118406, 16158945 and 42 more]; RELA [PMID 18852136, 21857970, 24947867]; RUVBL2 [PMID 21798748, 24947867]; S100A4 [PMID 21924240, 24947867]; SF3B3 [PMID 21798748, 24947867]; SHBG [PMID 24947867, 25349334]; SMAD2 [PMID 15580028, 24947867]; SMAD3 [PMID 15580028, 24947867]; SMAD4 [PMID 15580028, 24947867]; SNCA [PMID 20150427, 24947867]; SP1 [PMID 15661808, 18377872, 18419748, 20148354, 24947867].
SLCO5A1 changes the state of SREBF2 [PMID 20728021, 24947867]; ST13 [PMID 18655187, 24947867]; STAT1 [PMID 16077199, 24947867]; STAT3 [PMID 22394507, 24947867]; TCF4 [PMID 15670774, 24947867]; TGFB1 [PMID 7780149, 8157359, 24947867]; TGM2 [PMID 23117658, 24947867]; TNF [PMID 17588137, 18958421, 19135038, 21447443, 23504962, 24947867 and 4 more]; TP53 [PMID 19424582, 24947867]; TRADD [PMID 16077199, 24947867]; UBA1 [PMID 21798748, 24947867]; VEGFA [PMID 17973296, 19729006, 20153296, 23094058, 24947867]; VHL [PMID 17973296, 24947867]; XBP1 [PMID 19017364, 19428936, 22115781, 24947867].
SLCO5A1 is affected by 17beta-estradiol [PMID 31614463]; 4,4'-sulfonyldiphenol [PMID 31601247]; CGP 52608 [PMID 28238834]; N(alpha)-methyl-L-tryptophan [PMID 31054353]; S-(1,2-dichlorovinyl)-L-cysteine [PMID 35811015]; aflatoxin B1 [PMID 27153756]; all-trans-retinoic acid [PMID 33167477]; amiodarone [PMID 19774075]; benzo[a]pyrene [PMID 27901495]; benzo[e]pyrene [PMID 30157460]; ethyl methanesulfonate [PMID 23649840]; fulvestrant [PMID 31601247]; hydroquinone O-beta-D-glucopyranoside [PMID 17103032]; lipopolysaccharide [PMID 35811015]; methapyrilene [PMID 30157460]; methyl methanesulfonate [PMID 23649840]; methylmercury chloride [PMID 28001369]; nickel atom [PMID 24768652, 25583101]; niclosamide [PMID 36318118]; paracetamol [PMID 29067470, 33387578]; pinostrobin [PMID 37164308]; silicon dioxide [PMID 25351596]; sodium arsenite [PMID 25879800, 37682722]; sunitinib [PMID 31533062]; temozolomide [PMID 31758290].
SLCO5A1 is affected by xylitol [PMID 32275922].
SLCO5A1 is in a complex with RORA.